phosph lasonder

Organism: Plasmodium falciparum 3D7
Source: Malaria Parasite Metabolic Pathways (MPMP)

Proteins in the map:
- PF3D7_0305600
- PF3D7_1429900: ADP-dependent DNA helicase RecQ
- PF3D7_1146600: ooocyst rupture protein 1, putative
- PF3D7_0317700: CPSF (cleavage and polyadenylation specific factor), subunit A, putative
- PF3D7_0513600
- PF3D7_0818700: DNA helicase, putative
- PF3D7_0505500: DNA mismatch repair protein MSH6, putative
- PF3D7_0411900: DNA polymerase alpha
- PF3D7_1343400: DNA repair protein RAD5, putative
- PF3D7_0605800
- PF3D7_0527000: DNA replication licensing factor MCM3, putative
- PF3D7_1317100: DNA replication licensing factor MCM4
- PF3D7_1249100: thump domain-containing protein, putative
- PF3D7_1449400: crossover junction endonuclease MUS81, putative
- PF3D7_1433500
- PF3D7_1010200: DNA2/NAM7 helicase, putative
- PF3D7_1216900: DNA-binding chaperone, putative
- PF3D7_1408400: FANCJ-like helicase, putative
- PF3D7_1363500: CCR4 domain-containing protein 2, putative
- PF3D7_1362500
- PF3D7_0408500
- PF3D7_0820000: helicase SRCAP, putative Snf2-related CBP activator, putative
- PF3D7_0909900: helicase ski2w
- PF3D7_1223700: vacuolar iron transporter. VIT
- PF3D7_1360900: RNA-binding protein, putative
- PF3D7_1224300: polyadenylate-binding protein 1, putative
- PF3D7_1107300: polyadenylate-binding protein-interacting protein 1, putative
- PF3D7_0219600: replication factor c subunit 1
- PF3D7_1477000
- PF3D7_0904800: replication protein A1, small fragment
- PF3D7_1415000: uracil-DNA glycosylase
- PF3D7_0917700: GPN-loop GTPase, putative
- PF3D7_1205500: zinc finger protein, putative
- PF3D7_1119800: alternative splicing factor ASF-1, putative
- PF3D7_1459000: ATP-dependent RNA helicase DBP5
- PF3D7_0518500: ATP-dependent RNA helicase DDX23, putative
- PF3D7_1426100: transcription factor btf3, putative
- PF3D7_1212900: bromodomain protein 2, putative
- PF3D7_0914900: BSD-domain protein, putative
- PF3D7_1434000: CCR4-associated factor 16, putative
- PF3D7_1235300: CCR4-NOT transcription complex subunit 4, putative
- PF3D7_1238300: pre-mRNA-splicing factor CWC22, putative
- PF3D7_0903400: ATP-dependent RNA helicase ddx60, putative
- PF3D7_0814200: DNA/RNA-binding protein Alba 1
- PF3D7_1346300
- PF3D7_1006200: DNA/RNA-binding protein Alba 3
- PF3D7_1347500: DNA/RNA-binding protein Alba 4
- PF3D7_0318200: DNA-directed RNA polymerase II subunit RPB1
- PF3D7_0303300: DNA-directed RNA polymerases I, II, and III subunit RPABC2, putative
- PF3D7_0817900: high mobility group protein B2
- PF3D7_1032100: mRNA-decapping enzyme subunit 1, putative
- PF3D7_1128200: multiprotein bridging factor type 1, putative
- PF3D7_1033600: pre-mRNA-splicing factor cef1, putative
- PF3D7_1319300: tRNA (guanine(26)-n(2))-dimethyltransferase, putative
- PF3D7_1417200: CCR4-NOT transcription complex subunit not1, putative
- PF3D7_0722600: U3 small nucleolar RNA-associated protein 7, putative
- PF3D7_1022400: serine/arginine-rich splicing factor 4
- PF3D7_1132600: pre-mRNA-splicing factor 38A, putative
- PF3D7_0311100
- PF3D7_1407300: pre-mRNA-splicing factor 38B, putative
- PF3D7_1110200: pre-mRNA-processing factor 6, putative
- PF3D7_0218700: pre-mRNA-processing protein 45, putative
- PF3D7_0405400: pre-mRNA-processing-splicing factor 8, putative
- PF3D7_0517300: serine/arginine-rich splicing factor 1
- PF3D7_1030100: pre-mRNA-splicing factor ATP-dependent RNA helicase PRP22, putative
- PF3D7_0917600: pre-mRNA-splicing factor ATP-dependent RNA helicase PRP43, putative
- PF3D7_1248700
- PF3D7_0422500: pre-mRNA-splicing helicase BRR2, putative
- PF3D7_0106400
- PF3D7_1417500: H/ACA ribonucleoprotein complex subunit 4, putative
- PF3D7_0416500
- PF3D7_1133800: RNA (uracil-5-)methyltransferase, putative
- PF3D7_0823200: RNA-binding protein, putative
- PF3D7_0812500: RNA-binding protein, putative
- PF3D7_1004400: RNA-binding protein, putative
- PF3D7_1326300: RNA-binding protein, putative
- PF3D7_0208200
- PF3D7_0416000: RNA-binding protein, putative
- PF3D7_0515000
- PF3D7_1002400: transformer-2 protein homolog beta, putative
- PF3D7_1006800: G-strand-binding protein 2
- PF3D7_0605100
- PF3D7_0606100: RNA-binding protein, putative
- PF3D7_1129400: RNA (cytosine-C(5))-methyltransferase, putative
- PF3D7_0511500: RNA pseudouridylate synthase, putative
- PF3D7_0916700: RNA-binding protein musashi, putative
- PF3D7_1359400: Cugbp Elav-like family member 1
- PF3D7_0503300: serine/arginine-rich splicing factor 12
- PF3D7_1474500: splicing factor 3A subunit 1, putative
- PF3D7_0308900
- PF3D7_1234800: splicing factor 3B subunit 3, putative
- PF3D7_1321700: splicing factor 1
- PF3D7_1474900: trailer hitch homolog, putative
- PF3D7_0610900: transcription elongation factor SPT5, putative
- PF3D7_0506800: transcription factor 25, putative
- PF3D7_1466400
- PF3D7_1007700
- PF3D7_1107800: AP2 domain transcription factor, putative
- PF3D7_1143100
- PF3D7_0604100
- PF3D7_0420300: AP2 domain transcription factor
- PF3D7_0613800
- PF3D7_1239200: transcription factor with AP2 domain(s)
- PF3D7_1428800
- PF3D7_0623600: splicing factor-like protein, putative
- PF3D7_1014600: transcriptional coactivator ADA2
- PF3D7_1307900: tripartite motif protein, putative
- PF3D7_1442300: tRNA import protein tRIP
- PF3D7_0804500: conserved Plasmodium membrane protein, unknown function
- PF3D7_1468800
- PF3D7_1119300: splicing factor U2AF small subunit, putative
- PF3D7_0920900: U4/U6 snRNA-associated-splicing factor, putative
- PF3D7_1317000: U4/U6.U5 tri-snRNP-associated protein 2, putative
- PF3D7_1450400: E3 ubiquitin-protein ligase znf598, putative
- PF3D7_1443800: pre-mrna-splicing factor cwc24
- PF3D7_1243100: zinc finger protein, putative
- PF3D7_1468400: zinc finger protein, putative
- PF3D7_1209300: telomere repeat-binding zinc finger protein, putative
- PF3D7_0307100: 40S ribosomal protein S12, putative
- PF3D7_1358800: 40S ribosomal protein S15
- PF3D7_1317800: 40S ribosomal protein S19
- PF3D7_1126200: 40S ribosomal protein S18, putative
- PF3D7_0519400: 40S ribosomal protein S24
- PF3D7_1465900: 40S ribosomal protein S3
- PF3D7_0322900
- PF3D7_1408600: 40S ribosomal protein S8e, putative
- PF3D7_1441200: 60S ribosomal protein L1, putative
- PF3D7_1351400: 60S ribosomal protein L17, putative
- PF3D7_1341200: 60S ribosomal protein L18, putative
- PF3D7_1460700: 60S ribosomal protein L27
- PF3D7_1142500: 60S ribosomal protein L28
- PF3D7_1027800: 60S ribosomal protein L3
- PF3D7_0507100: 60S ribosomal protein L4
- PF3D7_0304400
- PF3D7_1424400: 60S ribosomal protein L7-3, putative
- PF3D7_1130200: 60S ribosomal protein P0
- PF3D7_1412600: deoxyhypusine synthase
- PF3D7_1357000: elongation factor 1-alpha
- PF3D7_0913200: elongation factor 1-beta
- PF3D7_1338300: elongation factor 1-gamma, putative
- PF3D7_1312900: eukaryotic translation initation factor 4 gamma
- PF3D7_1212700: eukaryotic translation initiation factor 3 subunit A, putative
- PF3D7_1206200: eukaryotic translation initiation factor 3 subunit C, putative
- PF3D7_1206700: eukaryotic translation initiation factor 5, putative
- PF3D7_1204300: eukaryotic translation initiation factor 5A
- PF3D7_1019000: eukaryotic translation initiation factor subunit eIF2A, putative
- PF3D7_0815600: eukaryotic translation initiation factor 3 subunit G, putative
- PF3D7_0517700
- PF3D7_1013900: translation initiation factor eIF-2B subunit delta, putative
- PF3D7_0708400: heat shock protein 90
- PF3D7_0212900: arginyl-trna--protein transferase
- PF3D7_0622800: leucine--tRNA ligase, putative
- PF3D7_0816000: ribosome assembly protein RRB1, putative
- PF3D7_0409700: peptide chain release factor 2, putative
- PF3D7_0212300
- PF3D7_1213800: prolyl-tRNA synthetase proline--tRNA ligase
- PF3D7_1121700: ABC transporter F family member 2 protein GCN20
- PF3D7_0322400
- PF3D7_0707300: rhoptry-associated membrane antigen
- PF3D7_0821800: protein transport protein SEC61 subunit beta
- PF3D7_1318800: translocation protein SEC63
- PF3D7_1332800: eukaryotic translation initiation factor 6, putative
- PF3D7_0607000: translation initiation factor IF-2, putative
- PF3D7_0813600: translation initiation factor SUI1, putative
- PF3D7_0204500: aspartate transaminase
- PF3D7_0802000: glutamate dehydrogenase, putative
- PF3D7_0413700: lysine decarboxylase-like protein, putative
- PF3D7_1430700: NADP-specific glutamate dehydrogenase
- PF3D7_1033100: S-adenosylmethionine decarboxylase/ornithine decarboxylase
- PF3D7_0915400: ATP-dependent 6-phosphofructokinase
- PF3D7_1444800: fructose-bisphosphate aldolase
- PF3D7_1453800: glucose-6-phosphate dehydrogenase-6-phosphogluconolactonase
- PF3D7_0312400
- PF3D7_0624000: hexokinase
- PF3D7_0801700: sentrin-specific protease 2, putative
- PF3D7_1426700: phosphoenolpyruvate carboxylase
- PF3D7_0922500: phosphoglycerate kinase
- PF3D7_1120100: phosphoglycerate mutase, putative
- PF3D7_0626800: pyruvate kinase
- PF3D7_0627800: acetyl-CoA synthetase
- PF3D7_1200700
- PF3D7_1238800: acyl-CoA synthetase
- PF3D7_1001600: exported lipase 2
- PF3D7_1316600: CTP:phosphocholine cytidylyltransferase
- PF3D7_1409900: cytidine diphosphate-diacylglycerol synthase
- PF3D7_0930500: diacylglycerol kinase, putative
- PF3D7_1124600: ethanolamine kinase
- PF3D7_1369000: glycosylphosphatidylinositol anchor attachment 1 protein, putative
- PF3D7_0303200: lipin, putative
- PF3D7_0802400: cyclin-like protein, putative
- PF3D7_1008000: histone deacetylase 2
- PF3D7_1316100: inositol polyphosphate kinase, putative
- PF3D7_0710200: conserved Plasmodium protein, unknown function
- PF3D7_0618900: phosphatidylinositol N-acetylglucosaminyltransferase subunit GPI1
- PF3D7_1437000: N-acetyltransferase, putative
- PF3D7_0311300
- PF3D7_0515300: phosphatidylinositol 3-kinase
- PF3D7_0509800: phosphatidylinositol 4-kinase beta
- PF3D7_0419900: phosphatidylinositol 4-kinase, putative
- PF3D7_1141400: phosphatidylinositol N-acetylglucosaminyltransferase subunit H, putative
- PF3D7_1351000: phosphatidylinositol transfer protein, putative
- PF3D7_0110600: phosphatidylinositol-4-phosphate 5-kinase
- PF3D7_1343000: phosphoethanolamine N-methyltransferase
- PF3D7_0721200: conserved Plasmodium protein, unknown function
- PF3D7_1013500: phosphoinositide-specific phospholipase C
- PF3D7_0626400
- PF3D7_1321500
- PF3D7_1308200: carbamoyl phosphate synthetase
- PF3D7_1209500: cGMP-specific 3',5'-cyclic phosphodiesterase alpha
- PF3D7_1410200: CTP synthase
- PF3D7_1138400: guanylyl cyclase alfa Gca
- PF3D7_0615400: ribonuclease, putative
- PF3D7_1224000: GTP cyclohydrolase I
- PF3D7_1437400: pantothenate kinase 2
- PF3D7_0918900: gamma-glutamylcysteine synthetase
- PF3D7_1419800: glutathione reductase
- PF3D7_1027300: peroxiredoxin merozoite capping protein 1
- PF3D7_1437200: ribonucleoside-diphosphate reductase large subunit, putative
- PF3D7_1330000: pith domain-containing protein, putative
- PF3D7_1311800: M1-family alanyl aminopeptidase
- PF3D7_1408000: plasmepsin II
- PF3D7_1408100: plasmepsin III histo-aspartic protease
- PF3D7_0414900
- PF3D7_1027700: centrin-3
- PF3D7_1329300: chromatin assembly factor 1 subunit, putative
- PF3D7_1104200: chromatin remodeling protein
- PF3D7_0501800: chromatin assembly factor 1 subunit a CAF1A
- PF3D7_0813200: CS domain protein, putative
- PF3D7_0530900: formin 1
- PF3D7_1219000: formin 2
- PF3D7_1025000
- PF3D7_1117700: GTP-binding nuclear protein RAN/TC4
- PF3D7_1220900
- PF3D7_0616200: kinetochore protein NDC80, putative
- PF3D7_0919000: nucleosome assembly protein
- PF3D7_1203700: nucleosome assembly protein
- PF3D7_0419600: ran-specific GTPase-activating protein 1, putative
- PF3D7_0919900: regulator of chromosome condensation, putative
- PF3D7_0418600
- PF3D7_1416100: protein SEY1, putative
- PF3D7_1432900: SF-assemblin, putative
- PF3D7_0303500: spindle pole body protein, putative
- PF3D7_1130700: structural maintenance of chromosomes protein 1, putative
- PF3D7_0611400: swi/snf-related matrix-associated actin-dependent regulator of chromatin
- PF3D7_1314200: telomerase reverse transcriptase
- PF3D7_1464000: YL1 nuclear protein, putative
- PF3D7_0823300
- PF3D7_0416400: histone acetyltransferase, putative
- PF3D7_1224500: histone chaperone ASF1
- PF3D7_1472200: histone deacetylase, putative
- PF3D7_0617800: histone H2A
- PF3D7_0610400: histone H3
- PF3D7_0617900: histone H3 variant
- PF3D7_1221000: histone-lysine N-methyltransferase, H3 lysine-4 specific
- PF3D7_0501400: interspersed repeat antigen
- PF3D7_1211600: lysine-specific histone demethylase 1, putative
- PF3D7_0310200: phd finger protein, putative
- PF3D7_1361900: proliferating cell nuclear antigen 1
- PF3D7_0827800: SET domain protein, putative
- PF3D7_0508100
- PF3D7_0629700: SET domain protein, putative
- PF3D7_1023900
- PF3D7_0624600: iswi chromatin-remodeling complex atpase
- PF3D7_0110500: bromodomain protein 3, putative; bdp3
- PF3D7_0508000: 6-cysteine protein
- PF3D7_1351700
- PF3D7_1133400: apical membrane antigen 1
- PF3D7_0423400: apical asparagine-rich protein AARP
- PF3D7_1251200: coronin
- PF3D7_0623100: nuclear polyadenylated rna-binding protein nab2
- PF3D7_1035700: duffy binding-like merozoite surface protein
- PF3D7_1145400: dynamin-like protein
- PF3D7_1122900: dynein heavy chain, putative
- PF3D7_1301600: erythrocyte binding antigen-140
- PF3D7_0704000: conserved Plasmodium membrane protein, unknown function
- PF3D7_0933500: gamma-tubulin complex component, putative
- PF3D7_0423500: glideosome associated protein with multiple membrane spans 2
- PF3D7_0515700: glideosome-associated protein 40, putative
- PF3D7_1222700: glideosome-associated protein 45
- PF3D7_1016300: glycophorin binding protein
- PF3D7_0905400
- PF3D7_1245100: kinesin-13, putative
- PF3D7_1003600: inner membrane complex protein 1c, putative
- PF3D7_0525800
- PF3D7_0930300: merozoite surface protein 1
- PF3D7_0206900: merozoite surface protein 5
- PF3D7_1335100: merozoite surface protein 7
- PF3D7_1329100: myosin F
- PF3D7_1342600: myosin A
- PF3D7_0503600
- PF3D7_0613900
- PF3D7_1007200: rho GTPase-activating protein, putative
- PF3D7_1114100: rhomboid protease ROM1
- PF3D7_0618600: rhomboid protease ROM10
- PF3D7_0506900: rhomboid protease ROM4
- PF3D7_1452000: rhoptry neck protein 2
- PF3D7_1366400: rhoptry protein RHOP148
- PF3D7_0613300: rhoptry protein ROP14
- PF3D7_1466900
- PF3D7_1410400: rhoptry-associated protein 1
- PF3D7_0207600: serine repeat antigen 5
- PF3D7_0618700: trafficking protein particle complex subunit 6A, putative
- PF3D7_0803600
- PF3D7_0711500
- PF3D7_1220300: cell cycle associated protein, putative
- PF3D7_1035200: S-antigen
- PF3D7_0316700
- PF3D7_1358700: yop1-like protein, putative
- PF3D7_1345800: conserved Plasmodium protein, unknown function
- PF3D7_0727400: proteasome subunit alpha type-5, putative
- PF3D7_0711400
- PF3D7_0905100
- PF3D7_1473700: nucleoporin NUP116/NSP116, putative
- PF3D7_1223200: nucleus export protein BRR6, putative
- PF3D7_0627700: transportin
- PF3D7_0408300
- PF3D7_0818200: 14-3-3 protein
- PF3D7_1466300: 26S proteasome regulatory subunit RPN2, putative
- PF3D7_1430300: acid phosphatase, putative
- PF3D7_1149000
- PF3D7_1233600: asparagine and aspartate rich protein 1
- PF3D7_1414500: atypical protein kinase, ABC-1 family, putative
- PF3D7_1356800: serine/threonine protein kinase ark3, putative
- PF3D7_1417300: autophagy-related protein 4, putative cysteine protease ATG4, putative
- PF3D7_1019900: autophagy-related protein 8
- PF3D7_0715800: drug/metabolite transporter dmt1, putative, DMT1
- PF3D7_1104900: calcium/calmodulin-dependent protein kinase, putative
- PF3D7_0217500: Calcium-dependent protein kinases; CDPK1
- PF3D7_0610600: calcium-dependent protein kinase 2
- PF3D7_1123100: calcium-dependent protein kinase 7
- PF3D7_1434200: calmodulin
- PF3D7_0715200
- PF3D7_1444200: EF-hand calcium-binding domain-containing protein, putative
- PF3D7_0934800: cAMP-dependent protein kinase catalytic subunit
- PF3D7_1223100: cAMP-dependent protein kinase regulatory subunit
- PF3D7_1136500: casein kinase 1
- PF3D7_1108400
- PF3D7_1103700: casein kinase II beta chain
- PF3D7_1116700: dipeptidyl aminopeptidase 1 cathepsin C, homolog
- PF3D7_0417800
- PF3D7_0415300: cdc2-related protein kinase 3
- PF3D7_0317200: cdc2-related protein kinase 4
- PF3D7_0512300
- PF3D7_1436600: cGMP-dependent protein kinase
- PF3D7_1453700: co-chaperone p23
- PF3D7_1128100: prefoldin subunit 5, putative
- PF3D7_0605500: cyclin dependent kinase binding protein, putative
- PF3D7_1227600: kinetochore protein SPC24, putative
- PF3D7_1307200: DnaJ protein, putative
- PF3D7_0201700: DnaJ protein, putative
- PF3D7_0823800: DnaJ protein, putative
- PF3D7_1143200: DnaJ protein, putative
- PF3D7_1473200: DnaJ protein, putative
- PF3D7_0523400: DnaJ protein, putative
- PF3D7_0309000: dual specificity protein phosphatase
- PF3D7_1360700: E3 SUMO-protein ligase PIAS, putative
- PF3D7_1222300: endoplasmin, putative
- PF3D7_0517400: FACT complex subunit SPT16, putative
- PF3D7_0508500
- PF3D7_1442900
- PF3D7_1116800
- PF3D7_1344200: PfHsp70-y
- PF3D7_0818900: PfHsp70-1
- PF3D7_0917900: PfHsp70-2
- PF3D7_0709000: chloroquine resistance transporter
- PF3D7_0628100: hect domain-containing protein 1, putative
- PF3D7_0316300: inorganic pyrophosphatase
- PF3D7_1118300: insulinase, putative
- PF3D7_1343700: kelch protein K13
- PF3D7_1032800: centrosomal protein CEP110, putative
- PF3D7_1305600: site-2 protease s2p, putative
- PF3D7_1416200: metacaspase-3, putative
- PF3D7_1438400: metacaspase-2
- PF3D7_0705500
- PF3D7_0803200: filament assembling protein, putative
- PF3D7_1014400: MO15-related protein kinase
- PF3D7_1244100: N-alpha-acetyltransferase 15, NatA auxiliary subunit, putative
- PF3D7_0507700: nuclear protein localization protein 4, putative
- PF3D7_0708800
- PF3D7_1121000: palmitoyltransferase DHHC3
- PF3D7_0924000: patatin-like phospholipase, putative
- PF3D7_0528700: peptidyl-prolyl cis-trans isomerase
- PF3D7_0510200: peptidyl-prolyl cis-trans isomerase
- PF3D7_1416900: prefoldin subunit 2, putative
- PF3D7_1328100: proteasome subunit beta type-7, putative
- PF3D7_1238900: protein kinase 2
- PF3D7_0628200: eukaryotic translation initiation factor 2-alpha kinase
- PF3D7_0203100: protein kinase, putative
- PF3D7_0623800: tyrosine kinase-like protein, putative
- PF3D7_0926100: protein kinase, putative
- PF3D7_0211700: tyrosine kinase-like protein, putative
- PF3D7_1138500: protein phosphatase 2C protein phosphatase PPM2
- PF3D7_1309200
- PF3D7_1466100: protein phosphatase containing kelch-like domains
- PF3D7_1127000: protein phosphatase, putative
- PF3D7_0520100: protein phosphatase PPM9, putative
- PF3D7_1445400: protein serine/threonine kinase-1
- PF3D7_1113100: protein tyrosine phosphatase
- PF3D7_0312100: E3 ubiquitin-protein ligase, putative
- PF3D7_1306300: SAM dependent methyltransferase, putative
- PF3D7_0302100: serine/threonine protein kinase
- PF3D7_1443000: serine/threonine protein kinase
- PF3D7_1349300
- PF3D7_0902200: serine/threonine protein kinase, FIKK family
- PF3D7_1039000: serine/threonine protein kinase, FIKK family
- PF3D7_0424500: serine/threonine protein kinase, FIKK family
- PF3D7_1121900: 3-phosphoinositide-dependent protein kinase 1
- PF3D7_1145200: serine/threonine protein kinase, putative
- PF3D7_1148000: serine/threonine protein kinase, putative
- PF3D7_1441300: serine/threonine protein kinase, putative
- PF3D7_1450000: serine/threonine protein kinase, putative
- PF3D7_1018200: serine/threonine protein phosphatase 8, putative
- PF3D7_1304500: small heat shock protein, putative
- PF3D7_0505800: small ubiquitin-related modifier
- PF3D7_1136900: subtilisin-like protease 2
- PF3D7_0907700
- PF3D7_0308200: T-complex protein 1 subunit eta
- PF3D7_0921600: tetratricopeptide repeat protein, putative
- PF3D7_1212400: tetratricopeptide repeat protein
- PF3D7_0601600: tetratricopeptide repeat protein, putative
- PF3D7_1241900: tetratricopeptide repeat protein, putative
- PF3D7_0516700: ubiquitin carboxyl-terminal hydrolase 2, putative
- PF3D7_0527200: ubiquitin carboxyl-terminal hydrolase 14
- PF3D7_1345600: inner membrane complex protein
- PF3D7_0305700: ubiquitin-conjugating enzyme mms2, putative
- PF3D7_0826500
- PF3D7_0904600
- PF3D7_0705100
- PF3D7_0922100: ubiquitin-like protein, putative
- PF3D7_0420000: zinc finger protein, putative
- PF3D7_0730900: EMP1-trafficking protein
- PF3D7_0904100: AP-4 complex subunit epsilon, putative
- PF3D7_1440700
- PF3D7_1218300: AP-2 complex subunit mu
- PF3D7_0526200: ADP-ribosylation factor GTPase-activating protein 2
- PF3D7_0804900: GTPase-activating protein, putative
- PF3D7_0905900: coatomer subunit beta, putative
- PF3D7_1219100: clathrin heavy chain, putative
- PF3D7_1311400: AP-1 complex subunit mu-1
- PF3D7_1145100: coatomer subunit gamma, putative
- PF3D7_0606700: coatomer alpha subunit, putative
- PF3D7_0808300
- PF3D7_0302500
- PF3D7_1033200
- PF3D7_1401400: early transcribed membrane protein 14.1
- PF3D7_0202500: early transcribed membrane protein 2
- PF3D7_0532100
- PF3D7_1243500: vacuolar protein-sorting-associated protein 32, putative
- PF3D7_1330400: ER lumen protein retaining receptor 1, putative
- PF3D7_0201900: erythrocyte membrane protein 3
- PF3D7_1471100: exported protein 2
- PF3D7_0202000
- PF3D7_0500800
- PF3D7_1353200: membrane associated histidine-rich protein 2
- PF3D7_0303000: N-ethylmaleimide-sensitive fusion protein
- PF3D7_0501200
- PF3D7_1036700: phosducin-like protein 2, putative
- PF3D7_0516400
- PF3D7_1148800: Plasmodium exported protein (hyp11), unknown function
- PF3D7_0702500: Plasmodium exported protein, unknown function
- PF3D7_0402000: Plasmodium exported protein (PHISTa), unknown function
- PF3D7_1401600: Plasmodium exported protein (PHISTb), unknown function; MEC domain-containing protein
- PF3D7_0401800: Plasmodium exported protein (PHISTb), unknown function
- PF3D7_0402100
- PF3D7_0424600: plasmodium exported protein (phistb)
- PF3D7_1201000: Plasmodium exported protein (PHISTb), unknown function
- PF3D7_1476300: Plasmodium exported protein (PHISTb), unknown function
- PF3D7_0532300: Plasmodium exported protein (PHISTb), unknown function
- PF3D7_0936800: Plasmodium exported protein (PHISTc), unknown function
- PF3D7_0702400: small exported membrane protein 1
- PF3D7_1353100: Plasmodium exported protein, unknown function
- PF3D7_0301700: Plasmodium exported protein, unknown function
- PF3D7_1230700: protein transport protein SEC13
- PF3D7_0214100: protein transport protein SEC31
- PF3D7_1011800: PRE-binding protein
- PF3D7_1320600: ras-related protein Rab-11A
- PF3D7_1340700: ras-related protein Rab-11B
- PF3D7_0807200: conserved Plasmodium membrane protein, unknown function
- PF3D7_0903200
- PF3D7_1467900: rab GTPase activator, putative
- PF3D7_0701600: Pfmc-2TM Maurer's cleft two transmembrane protein
- PF3D7_0935900: ring-exported protein 1
- PF3D7_0102200: ring-infected erythrocyte surface antigen
- PF3D7_1361100: protein transport protein Sec24A
- PF3D7_0501300
- PF3D7_0320100: protein transport protein SEC22
- PF3D7_1303200: SNARE protein, putative
- PF3D7_1452500: syntaxin-6, putative
- PF3D7_0530100
- PF3D7_1451800: sortilin
- PF3D7_0113100: surface-associated interspersed protein 1.1 (SURFIN 1.1)
- PF3D7_1104100: syntaxin, Qa-SNARE family
- PF3D7_0511000: translationally-controlled tumor protein homolog
- PF3D7_0603400: trophozoite exported protein 1
- PF3D7_1352800: vacuolar fusion protein MON1, putative
- PF3D7_0216400: vacuolar protein sorting-associated protein 45, putative
- PF3D7_0815800: vacuolar protein sorting-associated protein 9, putative
- PF3D7_1439800: vesicle-associated membrane protein, putative
- PF3D7_0801000: Plasmodium exported protein PHISTc
- PF3D7_0319700
- PF3D7_1231400: membrane protein icm1
- PF3D7_1208400: amino acid transporter, putative
- PF3D7_1219600: phospholipid-transporting ATPase 2
- PF3D7_0810300: protein phosphatase PPM5, putative
- PF3D7_0106300: calcium-transporting ATPase, ATP6
- PF3D7_0504000: cation transporting P-ATPase, ATPase3
- PF3D7_0603500: cation/H+ antiporter CAX
- PF3D7_1304200: CorA-like Mg2+ transporter protein, putative, MIT2
- PF3D7_0904900: copper-transporting ATPase
- PF3D7_0727800: cation transporting ATPase, putative
- PF3D7_0717400: queuine tRNA-ribosyltransferase, putative
- PF3D7_1116500: folate transporter 2 FT2
- PF3D7_0316600
- PF3D7_0107500: Niemann-Pick type c1-related protein
- PF3D7_1440800: major facilitator superfamily domain-containing protein, MFS6
- PF3D7_0716000: RNA-binding protein, putative
- PF3D7_0926400: monocarboxylate transporter, putative
- PF3D7_0523000
- PF3D7_1447900: multidrug resistance protein 2, MDR2
- PF3D7_0112200
- PF3D7_1211900: non-SERCA-type Ca2+ -transporting P-ATPase, ATP4
- PF3D7_0104800: apicomplexan amino acid transporter apiat8, putative
- PF3D7_1347200: nucleoside transporter 1, NT1
- PF3D7_0824400: nucleoside transporter 2, NT2
- PF3D7_0103200
- PF3D7_0614300: major facilitator superfamily-related transporter, MFR1
- PF3D7_1223400: phospholipid-transporting ATPase, putative
- PF3D7_1227200: potassium channel K1
- PF3D7_0319000: p4-type atpase atp7, putative
- PF3D7_0715900: zinc transporter, putative
- PF3D7_1303500
- PF3D7_1340900: sodium-dependent phosphate transporter, PiT
- PF3D7_0312500: apicomplexan amino acid transporter apiat10
- PF3D7_0914700: apicomplexan amino acid transporter apiat2, putative
- PF3D7_1203400: major facilitator superfamily domain-containing protein, MFS4
- PF3D7_0508300
- PF3D7_0609100
- PF3D7_1441600: acid cluster protein 33 homologue, putative
- PF3D7_0403800: alpha/beta hydrolase, putative
- PF3D7_1110400: RNA-binding protein, putative
- PF3D7_0820500: protein transport protein YIF1, putative
- PF3D7_0507600: protein caf40, putative
- PF3D7_0709400: Cg7 protein
- PF3D7_1226300: haloacid dehalogenase-like hydrolase, putative
- PF3D7_1475400: cysteine repeat modular protein 4
- PF3D7_0706300: conserved Plasmodium protein, unknown function
- PF3D7_1243900: double C2-like domain-containing protein
- PF3D7_1110900
- PF3D7_1307800: centrosomal protein cep170, putative
- PF3D7_1302100: gamete antigen 27/25
- PF3D7_1405100: GTPase-activating protein, putative
- PF3D7_1125800: kelch domain-containing protein, putative
- PF3D7_1344100
- PF3D7_1407000: LCCL domain-containing protein
- PF3D7_0612200: leucine-rich repeat protein
- PF3D7_0216600
- PF3D7_1132300: nucleic acid binding protein, putative
- PF3D7_0109000: photosensitized INA-labeled protein PHIL1
- PF3D7_1429000: protein archease, putative
- PF3D7_0932100: protein MAM3, putative
- PF3D7_0108700: secreted ookinete protein, putative
- PF3D7_0722200
- PF3D7_1116100
- PF3D7_0826300: SPRY domain, putative
- PF3D7_0919800: TLD domain-containing protein
- PF3D7_0318700: conserved plasmodium protein, unknown function
- PF3D7_1002200: tryptophan-rich antigen 3
- PF3D7_1004300: E3 ubiquitin-protein ligase, putative
- PF3D7_0729100
